Psmb9 (MGI:MGI:1346526)
Organism: Mus musculus
Type: Gene Ontology causal activity model

Annotated activities:
- Psmb9 acts causally upstream of or within antigen processing and presentation [direct assay: PMID 15356141]
- Psmb9 acts causally upstream of or within response to bacterium [expression pattern: PMID 23012479]
Other statements:
- Psmb9 (part of proteasome core complex) [direct assay: PMID 17540904]